Tricarboxylic acid cycle in Xylella fastidiosa (strain M12)

Class: Carbohydrate metabolism

Sub-pathway: oxaloacetate from (S)-malate (quinone route)
Step 1 of 1: Probable malate:quinone oxidoreductase, gene mqo (Xfasm12_1915), UniProt B0U4L2, EC 1.1.5.4
  (S)-malate + a quinone = a quinol + oxaloacetate [RHEA:46012]
  Cofactors: FAD
  Evidence for the pathway: by sequence model

Sub-pathway: succinate from succinyl-CoA (ligase route)
Step 1 of 1: Succinate--CoA ligase [ADP-forming] subunit beta, gene sucC (Xfasm12_2117), UniProt B0U5F8, EC 6.2.1.5
  succinyl-CoA + ADP + phosphate => succinate + ATP + CoA [RHEA:17661]
  succinyl-CoA + GDP + phosphate => GTP + succinate + CoA [RHEA:22120]
  Cofactors: Mg(2+)
  Function: Succinyl-CoA synthetase functions in the citric acid cycle (TCA), coupling the hydrolysis of succinyl-CoA to the synthesis of either ATP or GTP and thus represents the only step of substrate-level phosphorylation in the TCA. The beta subunit provides nucleotide specificity of the enzyme and binds the substrate succinate, while the binding sites for coenzyme A and phosphate are found in the alpha subunit.
  Evidence for the pathway: by sequence model
